# DENND4A (DENN domain containing 4A)

Organism: Homo sapiens
Source: TRRUST v2
Content: regulatory links found by sentence-based text mining and checked by hand

Repressed targets (1):
- ERBB2 (erb-b2 receptor tyrosine kinase 2): PMID 23421821
